# Centriole forming tubulin complex
Organism: Homo sapiens
Complex Portal accession: CPX-26550
Also called: TUBD-TUBE-C14orf80-C16orf59 complex
Assembly: Heterotetramer

Plays a direct role in forming and/or maintaining centriole structure by regulating triplet microtubule formation and stability. Acts as a positive regulator of the hedgehog signalling pathway in primary cilia.

Properties: TUBD1 and TUBE1 form a heterodimer with TUBD1 at the minus-end of the heterodimer. TEDC1 and TEDC2 interact with each other and form an interaction surface to associate with TUBD1.

Gene Ontology: cytoskeleton organization (GO:0007010); microtubule cytoskeleton organization (GO:0000226); centrosome (GO:0005813)

Components:
- TEDC2 (Tubulin epsilon and delta complex protein 2, UniProt Q7L2K0), 1 copy
- TEDC1 (Tubulin epsilon and delta complex protein 1, UniProt Q86SX3), 1 copy
- TUBE1 (Tubulin epsilon chain, UniProt Q9UJT0), 1 copy
- TUBD1 (Tubulin delta chain, UniProt Q9UJT1), 1 copy

hu.MAP: huMAP3_07018.1
Evidence: physical interaction evidence used in manual assertion (ECO:0000353); intact:EBI-54793667
References: PMID 29459677, PMID 40067174, PMID 33961781